A glycan

Properties
  Mass: 1965.8
  Composition: (Gal)4 (GlcNAc)4 (Man)3

Name of this glycan: (Gal)4 (GlcNAc)4 (Man)3
KEGG glycan G00449
